MNXR134036: membrane alanyl aminopeptidase

Reaction: L-lysine + Phe-(Gly)2 = Lys-Phe-(Gly)2 + H2O
Not balanced or not checked.
EC numbers: 3.4.11.2 (membrane alanyl aminopeptidase)

The same reaction in each source database:
- SABIO-RK 9828: H2O + Lys-Phe-(Gly)2 = Lysine + Phe-(Gly)2
